Schematic diagram showing how Oridonin ameliorates experimental autoimmune neuritis by promoting anti-inflammatory macrophages through blocking Notch pathway
Natural Diterpenoid Oridonin Ameliorates Experimental Autoimmune Neuritis by Promoting Anti-inflammatory Macrophages Through Blocking Notch Pathway. Lu Xu, et al. Front Neurosci. 2019;13:272. PMC6454011, FIGURE 6

Schematic diagram showing how Oridonin ameliorates experimental autoimmune neuritis by promoting anti-inflammatory macrophages through blocking Notch pathway. Oridonin exhibits efficient anti-inflammatory activity and induced a switch in macrophage polarization to the anti-inflammatory phenotype through inhibition of the Notch pathway in our in vitro study. Further in the EAN rats, Oridonin significantly reduced neuropathic pain, demyelination, inflammatory cellular accumulations and inflammatory cytokines in peripheral nerves, effectively suppressed disease progression by attenuating local inflammatory reaction and increasing the proportion of immune regulating macrophages, possibly through blockage of the Notch pathway.

Automatic matches of the figure's words to Homo sapiens gene names (unchecked): IL18, IL10, IL6, NOTCH2, NOTCH3, NOTCH4, HES1, MRC1, NOTCH1
